CXCL10: pathway-derived functional interactions
Reactome functional interaction network. Organism: Homo sapiens.

- CXCL10 acts on [activation] MAP2K3, MAP2K6.
- CXCL10 acts on and is inhibited (-) by [activation, inhibition, shared input] CCL11, CXCL13.
- CXCL10 is acted on by [activation] ARRB1, DNM1.
- CXCL10 is functionally linked, without direction, to [same complex, shared input] GNAI1, GNAI2, GNAI3, GNAT3, GNB1, GNG2.
- CXCL10 is functionally linked, without direction, to [shared input] PF4.
- CXCL10 is inhibited by (-) [inhibition, same complex, shared input] CXCR3.
- CXCL10 is inhibited by (-) [inhibition] GPSM1, GPSM3.